Pathway figure: Expression changes of cardiac muscle contraction pathway genes after casr gene knockout
Paper: Zebrafish casr modulates cardiac structure and function. Ling Liu, et al. Sci Rep. 2026;16(NA). PMC12976121, F8
Text mining of the figure suggests these Danio rerio genes: tnni2b.1, tnnt2a, runx2a, fosab, vdra, myhc4, vdrb, casr

Caption: Expression changes of cardiac muscle contraction pathway genes after casr gene knockout. The green shading and red indicate down-regulated and up-regulated expression in the casr−/− with a TU background, while the orange shading and gray indicate up-regulated and insignificant differences expression in the casr−/− with a TL background
